Oxygen
Drosophila melanogaster, Comparative Toxicogenomics Database, MeSH D010100

Oxygen deficiency results in increased expression of mRNA:
- amd, bnl, Ccp84Ae, Cyp6a23, GstD2, GstE1, GstE3, Hsp23, Hsp68, Hsp70Bc, ImpL2, Mdr49, Mdr50, spri, Thor, trbl (PMID 19401761)
- GLaz (PMID 18458334)

Oxygen results in increased expression of mRNA:
- GstD1, Hsp22, Mrp4 (PMID 25474322)

Oxygen deficiency results in decreased expression of mRNA:
- Pabp2, PNUTS, Ugt303A1 (PMID 19401761)

Interactions in context:
- ALDH protein results in decreased susceptibility to Oxygen (PMID 21296060)
- GLAZ protein results in decreased susceptibility to Oxygen deficiency (PMID 18458334)
- HSP70BBB protein results in increased susceptibility to Oxygen deficiency (PMID 19401761)
- MRP4 protein results in decreased susceptibility to Oxygen (PMID 25474322)
- Oxygen deficiency results in increased expression of and results in increased stability of and affects the localization of SIMA protein (PMID 12215541)
